Data on one enzyme class from the literature (BRENDA) (part 4 of 9)
Reaction: phosphoenolpyruvate + 3-phosphoshikimate = phosphate + 5-O-(1-carboxyvinyl)-3-phosphoshikimate

Ki (continued):
- 0.029 mM for N-phosphonomethylglycine (P381L mutant enzyme); Eleusine indica [Baerson 2002]
- 0.0305 mM for glyphosate (pH 7.0, 30°C, mutant EcaroA-T42M); Escherichia coli [He 2003]
- 0.035 mM for glyphosate (+/-0.00578 mM, reconstituted G2-EPSPS (by intein-mediated protein complementation), crude lysate from transformed Escherichia coli ER2799, malachite green dye assay); Pseudomonas fluorescens [Dun 2007]
- 0.04 mM for N-phosphonomethylglycine (H385L mutant enzyme); Bacillus subtilis [Majumder 1995]
- 0.044 mM for phosphoenolpyruvate; Klebsiella pneumoniae [Steinrücken 1984a]
- 0.0446 mM for glyphosate (wild-type, pH 7.0, 28°C); Halothermothrix orenii [Tian 2012a]
- 0.048 mM for N-phosphonomethylglycine (glyphosate-sensitive strain); Eleusine indica [Baerson 2002]
- 0.049 mM for glyphosate (wild-type, pH 7.0, 28°C); Rahnella aquatilis [Peng 2012]
- 0.0495 mM for glyphosate (+/-0.00317 mM, full-length G2 EPSPS, crude lysate from overexpressing Escherichia coli ER2799, malachite green dye assay); Pseudomonas fluorescens [Dun 2007]
- 0.05 mM for N-phosphonomethylglycine (R24D mutant enzyme); Bacillus subtilis [Majumder 1995]
- 0.0512 mM for glyphosate (mutant T355S, pH 7.0, 28°C); Halothermothrix orenii [Tian 2012a]
- 0.052 mM for glyphosate (pH 7.0, 28°C); Bacillus cereus [Tian 2012b]
- 0.0554 mM for glyphosate (pH 7.0, 28°C); Pseudomonas fluorescens [Zhou 2012]
- 0.06 mM for N-phosphonomethylglycine (wild-type enzyme); Bacillus subtilis [Majumder 1995]
- 0.06-0.08 mM for N-phosphonomethylglycine (vs. shikimate 3-phosphate); Pisum sativum [Mousdale 1987]
- 0.066 mM for glyphosate (+/-0.002 mM, mutant P101L); Escherichia coli [Healy-Fried 2007]
- 0.069 mM for glyphosate (wild-type, pH 7.0, temperature not specified in the publication); Brucella anthropi [Tian 2011]
- 0.07-0.1 mM for N-phosphonomethylglycine (vs. phosphate); Pisum sativum [Mousdale 1987]
- 0.076 mM for (3R,4S,5R)-4-hydroxy-5-[(2S)-1-hydroxy-1-oxo-2-phosphono-propan-2-yl]oxy-3-phosphonooxy-cyclohexene-1-carboxylic acid (+/-0.009 mM); Agrobacterium sp. [Funke 2007]
- 0.08 mM for glyphosate (mutant N267S, pH 7.0, temperature not specified in the publication); Brucella anthropi [Tian 2011]
- 0.08-0.1 mM for N-phosphonomethylglycine (vs. enolpyruvate); Pisum sativum [Mousdale 1987]
- 0.09 mM for glyphosate (mutant P101S); Escherichia coli [Funke 2009]
- 0.091 mM for glyphosate (mutant M425T, pH 7.0, temperature not specified in the publication); Brucella anthropi [Tian 2011]
- 0.098 mM for N-phosphonomethylglycine (in the presence of 1 mM NH4Cl and 10 mM K+); Streptococcus pneumoniae [Du 2000]
- 0.1 mM for glyphosate (+/-0.01 mM, in presence of 1 mM shikimate 3-phosphate and 0-500 mM inhibitor, bacterial extract); Pseudomonas stutzeri [Liang 2008]
- 0.11 mM for glyphosate (mutant P318R, pH 7.0, temperature not specified in the publication); Brucella anthropi [Tian 2011]
- 0.15 mM for glyphosate (mutant N267S/P318R/M425T, pH 7.0, temperature not specified in the publication); Brucella anthropi [Tian 2011]
- 0.16 mM for glyphosate (mutant E145G/N163H/N267S/P318R/M377V/M425T/P438L, pH 7.0, temperature not specified in the publication); Brucella anthropi [Tian 2011]
- 0.161 mM for glyphosate; Bacteria [Vande Berg 2008]
- 0.185 mM for N-phosphonomethylglycine (in the presence of 1 mM NH4Cl); Streptococcus pneumoniae [Du 2000]
- 0.2 mM for glyphosate (+/-0.01 mM, mutant N130S, in presence of 1 mM shikimate 3-phosphate and 0-500 mM inhibitor, bacterial extract); Pseudomonas stutzeri [Liang 2008]
- 0.21 mM for N-phosphonomethylglycine (P105S mutant enzyme); Bacillus subtilis [Majumder 1995]
- 0.22 mM for N-phosphonomethylglycine (vs. shikimate 3-phosphate); Klebsiella pneumoniae [Steinrücken 1984b]
- 0.35 mM for N-phosphonomethylglycine; Trichormus variabilis [Powell 1992]
- 0.373 mM for glyphosate (at pH 8.0 and 40°C); Janibacter sp. [Yi 2016]
- 0.45 mM for glyphosate (mutant G96A, pH 7.0, 28°C); Rahnella aquatilis [Peng 2012]
- 0.48 mM for glyphosate (mutant enzyme T101A/A187T, at 28°C, pH not specified in the publication); Malus domestica [Tian 2013]
- 0.54 mM for N-phosphonomethylglycine (recombinant enzyme, in crude extracts); Salmonella enterica subsp. enterica serovar Typhimurium [He 2001]
- 0.96 mM for N-phosphonomethylglycine (recombinant enzyme, in crude extracts); Escherichia coli [He 2001]
- 2.7 mM for glyphosate (at pH 8.0 and 37°C); Thermotoga maritima [Wang 2019]
- 3.2 mM for glyphosate (at pH 8.0 and 22°C); Thermotoga maritima [Wang 2019]
- for glyphosate (KI/KM (phosphoenolpyruvate): 0.01); plant [Vande Berg 2008]
- for glyphosate (KI/KM (phosphoenolpyruvate): 14); Bacteria [Vande Berg 2008]
- for glyphosate (Ki/KM (phosphoenolpyruvate): 0.36, reconstituted G2-EPSPS (by intein-mediated protein complementation), crude lysate from overexpressing Escherichia coli ER2799, malachite green dye assay); Pseudomonas fluorescens [Dun 2007]
- for glyphosate (Ki/KM (phosphoenolpyruvate): 0.52, full-length G2 EPSPS, crude lysate from overexpressing Escherichia coli ER2799, malachite green dye assay); Pseudomonas fluorescens [Dun 2007]
- for glyphosate (any substitutions for residue Pro101 decrease glyphosate binding affinity and inhibitor potency); Escherichia coli [Healy-Fried 2007]

IC50:
- 0.00093 mM for glyphosate (wild type enzyme, at 28°C, pH not specified in the publication); Malus domestica [Tian 2013]
- 0.00637 mM for glyphosate (at pH 7.0 and 30°C); Strobilanthes cusia [Yu 2019]
- 0.007 mM for glyphosate (at pH 7.4 and 35°C); Synechocystis sp. [Forlani 2015]
- 0.0084 mM for glyphosate (mutant enzyme A187T, at 28°C, pH not specified in the publication); Malus domestica [Tian 2013]
- 0.00898 mM for glyphosate (wild-type enzyme); Oryza sativa [Zhou 2006]
- 0.013 mM for glyphosate (at pH 7.4 and 35°C); Nostoc sp., Cylindrospermum licheniforme [Forlani 2015]
- 0.014 mM for glyphosate (at pH 7.4 and 35°C); Synechococcus sp., Tolypothrix sp. [Forlani 2015]
- 0.017 mM for glyphosate (at pH 7.4 and 35°C); Leptolyngbya boryana [Forlani 2015]
- 0.019 mM for glyphosate (at pH 7.4 and 35°C); Arthrospira sp. [Forlani 2015]
- 0.021 mM for glyphosate (at pH 7.4 and 35°C); Oscillatoria sp. [Forlani 2015]
- 0.022 mM for glyphosate (at pH 7.4 and 35°C); Arthrospira sp. [Forlani 2015]
- 0.024 mM for glyphosate (at pH 7.4 and 35°C); Coleofasciculus chthonoplastes [Forlani 2015]
- 0.026 mM for glyphosate (at pH 7.4 and 35°C); Synechococcus elongatus [Forlani 2015]
- 0.027 mM for glyphosate (at pH 7.4 and 35°C); Limnospira fusiformis [Forlani 2015]
- 0.028 mM for glyphosate (at pH 7.4 and 35°C); Arthrospira sp., Synechococcus elongatus [Forlani 2015]
- 0.029 mM for glyphosate (at pH 7.4 and 35°C); Oscillatoria sp. [Forlani 2015]
- 0.032 mM for glyphosate (at pH 7.4 and 35°C); Arthrospira sp. [Forlani 2015]
- 0.034 mM for glyphosate (at pH 7.4 and 35°C); Fischerella thermalis [Forlani 2015]
- 0.035 mM for glyphosate (at pH 7.4 and 35°C); Chroococcidiopsis thermalis [Forlani 2015]
- 0.038 mM for glyphosate (at pH 7.4 and 35°C); Calothrix sp. [Forlani 2015]
- 0.04 mM for glyphosate (at pH 8.0 and 40°C); Janibacter sp. [Yi 2016]
- 0.046 mM for glyphosate (at pH 7.4 and 35°C); Fischerella muscicola [Forlani 2015]
- 0.048 mM for glyphosate (at pH 7.4 and 35°C); Gloeothece sp. [Forlani 2015]
- 0.049 mM for glyphosate (at pH 7.4 and 35°C); Scytonema hofmannii [Forlani 2015]
- 0.05 mM for glyphosate; Escherichia coli [Haghani 2008]
- 0.05 mM for glyphosate (at pH 7.4 and 35°C); Oscillatoria sp. [Forlani 2015]
- 0.053 mM for glyphosate (at pH 7.4 and 35°C); Cylindrospermum majus PCC 7604 [Forlani 2015]
- 0.055 mM for glyphosate (at pH 7.4 and 35°C); Microcystis aeruginosa [Forlani 2015]
- 0.078 mM for glyphosate (at pH 7.4 and 35°C); Synechococcus sp. [Forlani 2015]
- 0.08 mM for glyphosate (at pH 7.4 and 35°C); Lyngbya sp. [Forlani 2015]
- 0.1046 mM for glyphosate (mutant enzyme P106L); Oryza sativa [Zhou 2006]
- 0.12 mM for glyphosate (at pH 7.4 and 35°C); Synechococcus sp. [Forlani 2015]
- 0.168 mM for glyphosate (at pH 7.4 and 35°C); Stanieria sp. PCC 7301 [Forlani 2015]
- 0.253 mM for glyphosate (at pH 7.4 and 35°C); Rivularia sp. PCC 7116 [Forlani 2015]
- 0.26 mM for glyphosate (wild-type, pH 7.0, 28°C); Rahnella aquatilis [Peng 2012]
- 0.27 mM for glyphosate (mutant enzyme T101A, at 28°C, pH not specified in the publication); Malus domestica [Tian 2013]
- 0.328 mM for glyphosate (wild-type, pH 7.0, 28°C); Halothermothrix orenii [Tian 2012a]
- 0.34 mM for glyphosate (mutant G96A, pH 7.0, 28°C); Rahnella aquatilis [Peng 2012]
- 0.398 mM for glyphosate (mutant T355S, pH 7.0, 28°C); Halothermothrix orenii [Tian 2012a]
- 0.432 mM for glyphosate (pH 7.0, 28°C); Pseudomonas fluorescens [Zhou 2012]
- 0.458 mM for glyphosate (pH 7.0, 28°C); Bacillus cereus [Tian 2012b]
- 0.61 mM for glyphosate (wild-type, pH 7.0, temperature not specified in the publication); Brucella anthropi [Tian 2011]
- 0.69 mM for glyphosate (mutant N267S, pH 7.0, temperature not specified in the publication); Brucella anthropi [Tian 2011]
- 0.73 mM for glyphosate (mutant M425T, pH 7.0, temperature not specified in the publication); Brucella anthropi [Tian 2011]
- 0.81 mM for glyphosate (mutant P318R, pH 7.0, temperature not specified in the publication); Brucella anthropi [Tian 2011]
- 0.91 mM for glyphosate (mutant N267S/P318R/M425T, pH 7.0, temperature not specified in the publication); Brucella anthropi [Tian 2011]
- 0.92 mM for glyphosate (mutant E145G/N163H/N267S/P318R/M377V/M425T/P438L, pH 7.0, temperature not specified in the publication); Brucella anthropi [Tian 2011]
- 1.5 mM for glyphosate (wild type enzyme, at pH 7.0 and 28°C); Alcanivorax sp. [Zhang 2014]
- 10 mM for glyphosate (IC50 above 10 mM, at pH 7.4 and 35°C); Nostoc sp., Nostoc punctiforme [Forlani 2015]
- 10 mM for glyphosate (at pH 8.0 and 37°C); Thermotoga maritima [Wang 2019]
- 2.3 mM for glyphosate (at pH 7.4 and 35°C); Gloeobacter violaceus [Forlani 2015]
- 20 mM for glyphosate (+/-0.2 mM, mutant N130S, in presence of 1 mM shikimate 3-phosphate and 0-500 mM inhibitor, bacterial extract); Pseudomonas stutzeri [Liang 2008]
- 45.2 mM for glyphosate (mutant enzyme G100A, at pH 7.0 and 28°C); Alcanivorax sp. [Zhang 2014]
- 5.6 mM for glyphosate (at pH 7.4 and 35°C); Nostoc sp. [Forlani 2015]
- 5.8 mM for glyphosate (at pH 7.4 and 35°C); Nostoc sp. [Forlani 2015]
- 55 mM for glyphosate (mutant enzyme T101A/A187T, at 28°C, pH not specified in the publication); Malus domestica [Tian 2013]
- 6.8 mM for glyphosate (at pH 7.4 and 35°C); Nostoc sp. [Forlani 2015]
- 8 mM for glyphosate (+/-0.5 mM, in presence of 1 mM shikimate 3-phosphate and 0-500 mM inhibitor, bacterial extract); Pseudomonas stutzeri [Liang 2008]
- 8.2 mM for glyphosate (mutant A183T); Escherichia coli [Haghani 2008]
- 8.4 mM for glyphosate (at pH 8.0 and 22°C); Thermotoga maritima [Wang 2019]
- 8.7 mM for glyphosate (at pH 7.4 and 35°C); Desmonostoc muscorum [Forlani 2015]
- 9.8 mM for glyphosate (at pH 7.4 and 35°C); Nostoc sp. [Forlani 2015]
- 9.9 mM for glyphosate (at pH 7.4 and 35°C); Calothrix sp. [Forlani 2015]
- for glyphosate (more than 10 mM for mutant G96A); Escherichia coli [Haghani 2008]
- for glyphosate (more than 10 mM for mutant G96A/A183T); Escherichia coli [Haghani 2008]

KM:
- comparison of kinetic parameters from a variety of organism; Trichormus variabilis [Powell 1992]
- kinetic parameters of native and diethyldicarbonate-inactivated enzyme; Escherichia coli [Huynh 1987]
- kinetic study; Escherichia coli, Klebsiella pneumoniae [Gruys 1992, Steinrücken 1984a]
- kinetics, wild-type and mutant enzymes; Salmonella enterica subsp. enterica serovar Typhimurium, Escherichia coli [He 2003]
- small residue substitutions for Pro101 do not alter the KM for phosphoenolpyruvate and shikimate 3-phosphate; Escherichia coli [Healy-Fried 2007]
- stopped-flow kinetics; Escherichia coli [Priestman 2005a]
- 0.00025 mM for 5-enolpyruvylshikimate 3-phosphate; Neurospora crassa [Lewendon 1987]
- 0.00036 mM for 3-phosphoshikimate; Neurospora crassa [Lewendon 1987]
- 0.001 mM for 5-enolpyruvylshikimate 3-phosphate; Trichormus variabilis [Powell 1992]
- 0.0018 mM for phosphate; Neurospora crassa [Lewendon 1987]
- 0.0018 mM for phosphoenolpyruvate (pH 7.0, 30°C, mutant StaroA-T42M); Salmonella enterica subsp. enterica serovar Typhimurium [He 2003]
- 0.0019 mM for 5-enolpyruvylshikimate 3-phosphate (25°C, pH 7.0, mutant enzyme G99A); Pseudomonas aeruginosa [Vaithanomsat 2007a]
- 0.00195 mM for 5-enolpyruvylshikimate 3-phosphate (reverse reaction, in the presence of 50 mM KCl); Streptococcus pneumoniae [Du 2000]
- 0.002 mM for 5-enolpyruvylshikimate 3-phosphate (25°C, pH 7.0, wild-type enzyme); Pseudomonas aeruginosa [Vaithanomsat 2007a]
- 0.0024 mM for phosphoenolpyruvate (pH 7.0, 30°C, mutant EcaroA-T42M); Escherichia coli [He 2003]
- 0.0025 mM for 3-phosphoshikimate (recombinant overproducing strain); Escherichia coli [Lewendon 1987, Duncan 1984]
- 0.0025 mM for 5-enolpyruvylshikimate 3-phosphate (25°C, pH 7.0, mutant enzyme L104P); Pseudomonas aeruginosa [Vaithanomsat 2007a]
- 0.0027 mM for phosphoenolpyruvate; Neurospora crassa [Lewendon 1987]
- 0.003 mM for 5-enolpyruvylshikimate 3-phosphate (recombinant overproducing strain); Escherichia coli [Lewendon 1987, Duncan 1984]
- 0.0032-0.0036 mM for 3-phosphoshikimate; Escherichia coli [Gruys 1992]
- 0.0032-0.0036 mM for 3-phosphoshikimate (wild-type enzyme); Escherichia coli [Duncan 1984]
- 0.0038 mM for phosphoenolpyruvate (glyphosate-sensitive strain); Eleusine indica [Baerson 2002]
- 0.0052 mM for 5-enolpyruvylshikimate 3-phosphate; Pisum sativum [Mousdale 1984]
- 0.0052 mM for phosphoenolpyruvate; Pisum sativum [Mousdale 1984]
- 0.0052 mM for phosphoenolpyruvate (cosubstrate 5-enolpyruvylshikimate 3-phosphate); Pisum sativum [Lewendon 1987]
- 0.0056 mM for phosphate (25°C, pH 7.0, wild-type enzyme); Pseudomonas aeruginosa [Vaithanomsat 2007a]
- 0.007 mM for 3-phosphoshikimate; Sorghum bicolor [Ream 1988]
- 0.007 mM for 5-enolpyruvylshikimate 3-phosphate (H385N mutant enzyme); Escherichia coli [Shuttleworth 1996]
- 0.007 mM for phosphoenolpyruvate (glyphosate-resistant strain); Eleusine indica [Baerson 2002]
- 0.0073 mM for phosphate (25°C, pH 7.0, mutant enzyme G99A); Pseudomonas aeruginosa [Vaithanomsat 2007a]
- 0.0077 mM for 3-phosphoshikimate; Pisum sativum [Lewendon 1987, Mousdale 1984]
- 0.008 mM for phosphoenolpyruvate; Sorghum bicolor [Ream 1988]
- 0.009 mM for phosphoenolpyruvate (glyphosate-sensitive enzyme); Klebsiella pneumoniae [Sost 1984]
- 0.011 mM for 5-enolpyruvylshikimate 3-phosphate (wild-type enzyme); Escherichia coli [Shuttleworth 1996]
- 0.011 mM for phosphoenolpyruvate (wild type enzyme, at 28°C, pH not specified in the publication); Malus domestica [Tian 2013]
- 0.0113 mM for phosphoenolpyruvate (expressed in Escherichia coli); Bacteria [Vande Berg 2008]
- 0.015 mM for phosphoenolpyruvate (wild-type enzyme); Escherichia coli [Duncan 1984]
- 0.016 mM for phosphoenolpyruvate (recombinant overproducing strain); Escherichia coli [Lewendon 1987, Duncan 1984]
- 0.017 mM for phosphoenolpyruvate (in the presence of glyphosate); Klebsiella pneumoniae [Steinrücken 1984b]
- 0.018 mM for 3-phosphoshikimate (C-terminal His6-tagged AroA, 50 mM KCl); Escherichia coli [Berti 2009]
- 0.0181 mM for phosphoenolpyruvate; plant [Vande Berg 2008]
- 0.0199 mM for phosphoenolpyruvate (wild-type enzyme); Oryza sativa [Zhou 2006]
- 0.02 mM for shikimate 3-phosphate; Escherichia coli [Huynh 1987]
- 0.021-0.023 mM for phosphoenolpyruvate; Escherichia coli [Gruys 1992]
- 0.02167 mM for phosphoenolpyruvate (at pH 7.0 and 30°C); Strobilanthes cusia [Yu 2019]
- 0.022 mM for phosphoenolpyruvate (in the presence of 100 mM NH4Cl); Streptococcus pneumoniae [Du 2000]
- 0.0223 mM for phosphoenolpyruvate (pH 7.0, 30°C, wild-type EcaroA); Escherichia coli [He 2003]
- 0.023 mM for phosphoenolpyruvate (in the presence of 1 mM NH4Cl and 100 mM KCl); Streptococcus pneumoniae [Du 2000]
- 0.0248 mM for phosphate (25°C, pH 7.0, mutant enzyme L104P); Pseudomonas aeruginosa [Vaithanomsat 2007a]
- 0.025 mM for phosphoenolpyruvate; Escherichia coli [Huynh 1987]
- 0.025 mM for phosphoenolpyruvate (mutant N130W); Pseudomonas stutzeri [Li 2009]
- 0.028 mM for phosphoenolpyruvate (at pH 8.0 and 30°C); Isoptericola variabilis [Yi 2015]
- 0.028 mM for phosphoenolpyruvate (isoenzyme II); Zea mays [Forlani 1994]
- 0.029 mM for shikimate 3-phosphate (isoenzyme II); Zea mays [Forlani 1994]
- 0.03 mM for phosphoenolpyruvate (at pH 8.0 and 40°C); Janibacter sp. [Yi 2016]
- 0.031 mM for shikimate 3-phosphate (in the presence of 100 mM NH4Cl); Streptococcus pneumoniae [Du 2000]
- 0.032 mM for phosphoenolpyruvate (mutant enzyme A187T, at 28°C, pH not specified in the publication); Malus domestica [Tian 2013]
- 0.032 mM for phosphoenolpyruvate (wild-type); Pseudomonas stutzeri [Li 2009]
- 0.033 mM for phosphoenolpyruvate (isoenzyme I); Zea mays [Forlani 1994]
- 0.033 mM for shikimate 3-phosphate (isoenzyme I); Zea mays [Forlani 1994]
- 0.034 mM for phosphoenolpyruvate; Trichormus variabilis [Powell 1992]
- 0.035 mM for 3-phosphoshikimate (50 mM KCl, mutant E341M); Escherichia coli [Berti 2009]
- 0.035 mM for phosphoenolpyruvate (mutant N130S); Pseudomonas stutzeri [Li 2009]
- 0.04 mM for 3-phosphoshikimate (50 mM KCl, mutant E341Q); Escherichia coli [Berti 2009]
- 0.04 mM for phosphoenolpyruvate (C-terminal His6-tagged AroA, 50 mM KCl); Escherichia coli [Berti 2009]
- 0.0436 mM for phosphoenolpyruvate (pH 7.0, 30°C, wild-type StaroA); Salmonella enterica subsp. enterica serovar Typhimurium [He 2003]
- 0.045 mM for 3-phosphoshikimate (glyphosate-sensitive enzyme); Klebsiella pneumoniae [Sost 1984]
- 0.045 mM for phosphoenolpyruvate (wild-type); Escherichia coli [Funke 2009]
- 0.048 mM for 3-phosphoshikimate (wild-type); Escherichia coli [Funke 2009]
- 0.049 mM for phosphoenolpyruvate (mutant enzyme T101A/A187T, at 28°C, pH not specified in the publication); Malus domestica [Tian 2013]
- 0.049 mM for shikimate 3-phosphate (in the presence of 1 mM NH4Cl and 10 mM KCl); Streptococcus pneumoniae [Du 2000]
- 0.05 mM for phosphoenolpyruvate (50 mM KCl, mutant E341A); Escherichia coli [Berti 2009]
- 0.055 mM for phosphoenolpyruvate (+/-0.0014 mM, mutant N130S in bacterial extact); Pseudomonas stutzeri [Liang 2008]
- 0.055 mM for phosphoenolpyruvate (+/-0.002 mM, bacterial extract); Pseudomonas stutzeri [Liang 2008]
- 0.06 mM for phosphoenolpyruvate (+/-0.006 mM); Escherichia coli [Healy-Fried 2007]
- 0.06 mM for shikimate 3-phosphate (+/-0.004 mM, mutant P101A); Escherichia coli [Healy-Fried 2007]
- 0.06 mM for shikimate 3-phosphate (+/-0.006 mM); Escherichia coli [Healy-Fried 2007]
- 0.06 mM for shikimate 3-phosphate (+/-0.010 mM, mutant P101G); Escherichia coli [Healy-Fried 2007]
- 0.07 mM for phosphoenolpyruvate (+/-0.005 mM, mutant P101S); Escherichia coli [Healy-Fried 2007]
- 0.07 mM for shikimate 3-phosphate (H385 mutant enzyme); Escherichia coli [Shuttleworth 1996]
- 0.071 mM for 3-phosphoshikimate (mutant P101S); Escherichia coli [Funke 2009]
- 0.071 mM for phosphoenolpyruvate (mutant P101S); Escherichia coli [Funke 2009]
- 0.077 mM for 3-phosphoshikimate (mutant P101S/T97I); Escherichia coli [Funke 2009]
- 0.077 mM for 3-phosphoshikimate (mutant T97I); Escherichia coli [Funke 2009]
- 0.077 mM for phosphoenolpyruvate (at pH 7.0 and 30°C); Acremonium sp. [Liu 2018a]
- 0.078 mM for phosphoenolpyruvate (wild type enzyme, at pH 7.0 and 28°C); Alcanivorax sp. [Zhang 2014]
- 0.078 mM for phosphoenolpyruvate (wild-type, pH 7.0, 28°C); Rahnella aquatilis [Peng 2012]
- 0.08 mM for 3-phosphoshikimate (50 mM KCl, mutant E341C); Escherichia coli [Berti 2009]
- 0.08 mM for phosphoenolpyruvate (+/-0.005 mM, mutant P101A); Escherichia coli [Healy-Fried 2007]
- 0.08 mM for shikimate 3-phosphate (+/-0.006 mM, mutant P101S); Escherichia coli [Healy-Fried 2007]
- 0.081 mM for phosphoenolpyruvate (mutant enzyme T101A, at 28°C, pH not specified in the publication); Malus domestica [Tian 2013]
- 0.083 mM for 3-phosphoshikimate (at pH 8.0 and 40°C); Janibacter sp. [Yi 2016]
- 0.084 mM for 3-phosphoshikimate (mutant G96A, pH 7.0, 28°C); Rahnella aquatilis [Peng 2012]
- 0.085 mM for phosphoenolpyruvate (in the presence of 1 mM NH4Cl and 10 mM KCl); Streptococcus pneumoniae [Du 2000]
- 0.086 mM for 3-phosphoshikimate (wild-type, pH 7.0, 28°C); Rahnella aquatilis [Peng 2012]
- 0.088 mM for phosphoenolpyruvate (wild-type enzyme); Escherichia coli [Eschenburg 2002]
- 0.0883 mM for phosphoenolpyruvate (mutant enzyme P106L); Oryza sativa [Zhou 2006]
- 0.09 mM for 3-phosphoshikimate (50 mM KCl, mutant H385A); Escherichia coli [Berti 2009]
- 0.09 mM for phosphoenolpyruvate (+/-0.010 mM, mutant P101G); Escherichia coli [Healy-Fried 2007]
- 0.09 mM for phosphoenolpyruvate (wild-type enzyme); Bacillus subtilis [Majumder 1995]
- 0.091 mM for phosphoenolpyruvate (in the presence of 10 mM NH4Cl); Streptococcus pneumoniae [Du 2000]
- 0.0952 mM for phosphoenolpyruvate (+/-0.00573 mM, full-length G2 EPSPS, crude lysate from overexpressing Escherichia coli ER2799, malachite green dye assay); Pseudomonas fluorescens [Dun 2007]
- 0.0968 mM for phosphoenolpyruvate (+/-0.01101 mM, reconstituted G2-EPSPS (by intein-mediated protein complementation), crude lysate from transformed Escherichia coli ER2799, malachite green dye assay); Pseudomonas fluorescens [Dun 2007]
- 0.1 mM for 3-phosphoshikimate (50 mM KCl, mutant E341A); Escherichia coli [Berti 2009]
- 0.1 mM for phosphoenolpyruvate (in presence of 1 mM shikimate 3-phosphate); Escherichia coli [Haghani 2008]
- 0.1 mM for phosphoenolpyruvate (in the presence of 1 mM NH4Cl); Streptococcus pneumoniae [Du 2000]
- 0.1 mM for phosphoenolpyruvate (mutant P101S/T97I); Escherichia coli [Funke 2009]
- 0.1 mM for phosphoenolpyruvate (wild-type enzyme); Escherichia coli [Shuttleworth 1996]
- 0.1 mM for shikimate 3-phosphate (+/-0.007 mM, mutant P101L); Escherichia coli [Healy-Fried 2007]
- 0.106 mM for phosphoenolpyruvate (H385N mutant enzyme); Escherichia coli [Shuttleworth 1996]
- 0.109 mM for shikimate 3-phosphate (in the presence of 1 mM NH4Cl and 100 mM KCl); Streptococcus pneumoniae [Du 2000]
- 0.11 mM for 3-phosphoshikimate (C-terminal His6-tagged AroA, 100 mM KCl); Escherichia coli [Berti 2009]
- 0.111 mM for 3-phosphoshikimate (at pH 8.0 and 30°C); Isoptericola variabilis [Yi 2015]
- 0.118 mM for shikimate 3-phosphate (in the presence of 10 mM NH4Cl); Streptococcus pneumoniae [Du 2000]
- 0.12 mM for shikimate 3-phosphate (wild-type and G96A mutant enzyme); Escherichia coli [Eschenburg 2002]
- 0.135 mM for shikimate 3-phosphate (wild-type enzyme); Escherichia coli [Shuttleworth 1996]
- 0.14 mM for 3-phosphoshikimate (pH 7.0, recombinant enzyme, in presence of 100 mM KCl); Staphylococcus aureus [Priestman 2005b]
- 0.14 mM for 3-phosphoshikimate (wild-type AroA, 100 mM KCl); Escherichia coli [Berti 2009]
- 0.14 mM for phosphoenolpyruvate (glyphosate-resistant enzyme); Klebsiella pneumoniae [Sost 1984]
- 0.144 mM for 3-phosphoshikimate (at pH 7.0 and 30°C); Acremonium sp. [Liu 2018a]
- 0.145 mM for shikimate 3-phosphate (in the presence of 1 mM NH4Cl); Streptococcus pneumoniae [Du 2000]
- 0.148 mM for phosphoenolpyruvate (mutant G96A, pH 7.0, 28°C); Rahnella aquatilis [Peng 2012]
- 0.15 mM for phosphoenolpyruvate (+/-0.020 mM, mutant P101L); Escherichia coli [Healy-Fried 2007]
- 0.15 mM for phosphoenolpyruvate (C-terminal His6-tagged AroA, 100 mM KCl); Escherichia coli [Berti 2009]
- 0.16 mM for phosphoenolpyruvate (wild-type AroA, 100 mM KCl); Escherichia coli [Berti 2009]
- 0.16 mM for shikimate 3-phosphate (H385 mutant enzyme); Bacillus subtilis [Majumder 1995]
- 0.169 mM for 3-phosphoshikimate (wild type enzyme, at pH 7.0 and 28°C); Alcanivorax sp. [Zhang 2014]
- 0.17 mM for phosphoenolpyruvate (50 mM KCl, mutant E341C); Escherichia coli [Berti 2009]
- 0.18 mM for phosphoenolpyruvate (pH 7.0, recombinant enzyme, in presence of 100 mM KCl); Staphylococcus aureus [Priestman 2005b]
- 0.19 mM for 3-phosphoshikimate (50 mM KCl, mutant K22R value above 0.3); Escherichia coli [Berti 2009]
- 0.19 mM for phosphoenolpyruvate (50 mM KCl, mutant D313N); Escherichia coli [Berti 2009]
- 0.193 mM for 3-phosphoshikimate (glyphosate-resistant enzyme); Klebsiella pneumoniae [Sost 1984]
- 0.195 mM for phosphoenolpyruvate (pH 7.0, 28°C); Bacillus cereus [Tian 2012b]
- 0.2 mM for 3-phosphoshikimate (50 mM KCl, mutant D313N); Escherichia coli [Berti 2009]
- 0.2 mM for phosphoenolpyruvate (R24D mutant enzyme); Bacillus subtilis [Majumder 1995]
- 0.2 mM for shikimate 3-phosphate (R24D mutant enzyme); Bacillus subtilis [Majumder 1995]
- 0.21 mM for 3-phosphoshikimate (50 mM KCl, mutant D313A); Escherichia coli [Berti 2009]
- 0.227 mM for phosphoenolpyruvate (mutant enzyme G100A, at pH 7.0 and 28°C); Alcanivorax sp. [Zhang 2014]
- 0.23 mM for phosphoenolpyruvate (wild-type, pH 7.0, temperature not specified in the publication); Brucella anthropi [Tian 2011]
- 0.241 mM for 3-phosphoshikimate (mutant T355S, pH 7.0, 28°C); Halothermothrix orenii [Tian 2012a]
- 0.25 mM for phosphoenolpyruvate (mutant E145G/N163H/N267S/P318R/M377V/M425T/P438L, pH 7.0, temperature not specified in the publication); Brucella anthropi [Tian 2011]
- 0.26 mM for phosphoenolpyruvate (at pH 8.0 and 37°C); Thermotoga maritima [Wang 2019]
- 0.275 mM for 3-phosphoshikimate (pH 7.0, 28°C); Pseudomonas fluorescens [Zhou 2012]
- 0.28 mM for phosphoenolpyruvate (50 mM KCl, mutant D313A); Escherichia coli [Berti 2009]
- 0.286 mM for 3-phosphoshikimate (wild-type, pH 7.0, 28°C); Halothermothrix orenii [Tian 2012a]
- 0.29 mM for phosphoenolpyruvate (pH 7.0, 28°C); Pseudomonas fluorescens [Zhou 2012]
- 0.292 mM for phosphoenolpyruvate (mutant T355S, pH 7.0, 28°C); Halothermothrix orenii [Tian 2012a]
- 0.304 mM for 3-phosphoshikimate (pH 7.0, 28°C); Bacillus cereus [Tian 2012b]
- 0.31 mM for phosphoenolpyruvate (mutant P318R, pH 7.0, temperature not specified in the publication); Brucella anthropi [Tian 2011]
- 0.316 mM for phosphoenolpyruvate (wild-type, pH 7.0, 28°C); Halothermothrix orenii [Tian 2012a]
- 0.32 mM for phosphoenolpyruvate (mutant M425T, pH 7.0, temperature not specified in the publication); Brucella anthropi [Tian 2011]
- 0.33 mM for shikimate 3-phosphate (wild-type enzyme); Bacillus subtilis [Majumder 1995]
- 0.343 mM for phosphate (reverse reaction, in the presence of 50 mM KCl); Streptococcus pneumoniae [Du 2000]
- 0.37 mM for phosphoenolpyruvate (at pH 8.0 and 22°C); Thermotoga maritima [Wang 2019]
- 0.38 mM for phosphoenolpyruvate (mutant N267S, pH 7.0, temperature not specified in the publication); Brucella anthropi [Tian 2011]
- 0.38 mM for phosphoenolpyruvate (mutant T97I); Escherichia coli [Funke 2009]

Enzyme: EC 2.5.1.19: 3-phosphoshikimate 1-carboxyvinyltransferase.

References:
[Lewendon 1987] Lewendon, A.; Coggins, J.R. 3-Phosphoshikimate 1-carboxyvinyltransferase from Escherichia coli (1987), Methods Enzymol., 142, 342-348.
[Duncan 1984] Duncan, K.; Lewendon, A.; Coggins, J.R. The purification of 5-enolpyruvylshikimate 3-phosphate synthase from an overproducing strain of Escherichia coli (1984), FEBS Lett., 165, 121-127.
[Gruys 1992] Gruys, K.J.; Walker, M.C.; Sikorski, J.A. Substrate synergism and the steady-state kinetic reaction mechanism for EPSP synthase from Escherichia coli (1992), Biochemistry, 31, 5534-5544.
[Huynh 1987] Huynh, Q.K. Reaction of 5-enol-pyruvoylshikimate-3-phosphate synthase with diethyl pyrocarbonate: evidence for an essential histidine residue (1987), Arch. Biochem. Biophys., 258, 233-239.
[Sost 1984] Sost, D.; Chulz, A.; Amrhein, N. Characterizaation of a glyphosphate-insensitive 5-enolpyruvylshikimic acid-3-phosphate synthase (1984), FEBS Lett., 173, 238-242.
[Steinrücken 1984a] Steinrücken, H.C.; Amrhein, N. 5-Enolpyruvylshikimate-3-phosphate synthase of Klebsiella pneumoniae. 1. Purification and properties (1984), Eur. J. Biochem., 143, 341-349.
[Steinrücken 1984b] Steinrücken, H.C.; Amrhein, N. 5-Enolpyruvylshikimate-3-phosphate synthase of Klebsiella pneumoniae 2. Inhibition by glyphosate [N-(phosphonomethyl)glycine] (1984), Eur. J. Biochem., 143, 351-357.
[Powell 1992] Powell, H.A.; Kerby, N.W.; Rowell, P.; Mousdale, D.M.; Coggins, J.R. Purification and properties of a glyphosphat-tolerant 5-enolpyruvylshikimate 3-phosphate synthase from the cyanobacterium Anabaena variabilis (1992), Planta, 188, 484-490.
[Mousdale 1984] Mousdale, D.M.; Coggins, J.R. Purification and properties of 5-enolpyruvylshikimate 3-phosphate synthase from sedlings of Pisum sativum L. (1984), Planta, 160, 78-83.
[Mousdale 1987] Mousdale, D.M.; Coggins, J.R. 3-phosphoshikimate 1-carboxyvinyltransferase from Pisum sativum (1987), Methods Enzymol., 142, 348-354.
[Ream 1988] Ream, J.E.; Steinrücken, H.C.; Porter, C.A.; Sikorski, J.A. Purificatioin and properties of 5-enolpyruvylshikimate-3-phosphate synthase from dark-grown seedlings of Sorghum bicolor (1988), Plant Physiol., 87, 232-238.
[Forlani 1994] Forlani, G.; Parisi, B.; Nielsen, E. 5-enol-Pyruvyl-shikimate-3-phosphate synthase from Zea Mays cultured cells. Purification and properties (1994), Plant Physiol., 105, 1107-1114.
[Majumder 1995] Majumder, K.; Selvapandiyan, A.; Fattah, F.A.; Arora, N.; Ahmad, S.; Bhatnagar, R.K. 5-Enolpyruvylshikimate-3-phosphate synthase of Bacillus subtilis is an allosteric enzyme. Analysis of Arg24 -> Asp, Pro105 -> Ser and His385 -> Lys mutations suggests a hidden phosphoenolpyruvate-binding site (1995), Eur. J. Biochem., 229, 99-106.
[Shuttleworth 1996] Shuttleworth, W.A.; Evans, J.N.S. The H385N mutant of 5-enolpyruvylshikimate-3-phosphate synthase: kinetics, fluorescence, and nuclear magnetic resonance studies (1996), Arch. Biochem. Biophys., 334, 37-42.
[Du 2000] Du, W.; Wallis, N.G.; Mazzulla, M.J.; Chalker, A.F.; Zhang, L.; Liu, W.S.; Kallender, H.; Payne, D.J. Characterization of Streptococcus pneumoniae 5-enolpyruvylshikimate 3-phosphate synthase and its activation by univalent cations (2000), Eur. J. Biochem., 267, 222-227.
[He 2001] He, M.; Yang, Z.Y.; Nie, Y.F.; Wang, J.; Xu, P. A new type of class I bacterial 5-enopyruvylshikimate-3-phosphate synthase mutants with enhanced tolerance to glyphosate (2001), Biochim. Biophys. Acta, 1568, 1-6.
[Eschenburg 2002] Eschenburg, S.; Healy, M.L.; Priestman, M.A.; Lushington, G.H.; Schonbrunn, E. How the mutation glycine96 to alanine confers glyphosate insensitivity to 5-enolpyruvyl shikimate-3-phosphate synthase from Escherichia coli (2002), Planta, 216, 129-135.
[Baerson 2002] Baerson, S.R.; Rodriguez, D.J.; Tran, M.; Feng, Y.; Biest, N.A.; Dill, G.M. Glyphosate-resistant goosegrass. Identification of a mutation in the target enzyme 5-enolpyruvylshikimate-3-phosphate synthase (2002), Plant Physiol., 129, 1265-1275.
[Priestman 2005a] Priestman, M.A.; Healy, M.L.; Becker, A.; Alberg, D.G.; Bartlett, P.A.; Lushington, G.H.; Schonbrunn, E. Interaction of phosphonate analogues of the tetrahedral reaction intermediate with 5-enolpyruvylshikimate-3-phosphate synthase in atomic detail (2005), Biochemistry, 44, 3241-3248.
[He 2003] He, M.; Nie, Y.F.; Xu, P. A T42M substitution in bacterial 5-enolpyruvylshikimate-3-phosphate synthase (EPSPS) generates enzymes with increased resistance to glyphosate (2003), Biosci. Biotechnol. Biochem., 67, 1405-1409.
[Priestman 2005b] Priestman, M.A.; Funke, T.; Singh, I.M.; Crupper, S.S.; Schonbrunn, E. 5-Enolpyruvylshikimate-3-phosphate synthase from Staphylococcus aureus is insensitive to glyphosate (2005), FEBS Lett., 579, 728-732.
[Zhou 2006] Zhou, M.; Xu, H.; Wei, X.; Ye, Z.; Wei, L.; Gong, W.; Wang, Y.; Zhu, Z. Identification of a glyphosate-resistant mutant of rice 5-enolpyruvylshikimate 3-phosphate synthase using a directed evolution strategy (2006), Plant Physiol., 140, 184-195.
[Vaithanomsat 2007a] Vaithanomsat, P.; Brown, K.A. Isolation and mutation of recombinant EPSP synthase from pathogenic bacteria Pseudomonas aeruginosa (2007), Proc. Biochem., 42, 592-598.
[Dun 2007] Dun, B.Q.; Wang, X.J.; Lu, W.; Zhao, Z.L.; Hou, S.N.; Zhang, B.M.; Li, G.Y.; Evans, T.C.; Xu, M.Q.; Lin, M. Reconstitution of glyphosate resistance from a split 5-enolpyruvyl shikimate 3-phosphate synthase gene in Escherichia coli and transgenic tobacco (2007), Appl. Environ. Microbiol., 73, 7997-8000.
[Funke 2007] Funke, T.; Healy-Fried, M.L.; Han, H.; Alberg, D.G.; Bartlett, P.A.; Schoenbrunn, E. Differential inhibition of class I and class II 5-enolpyruvylshikimate 3-phosphate synthases by tetrahedral reaction intermediate analogues (2007), Biochemistry, 46, 13344-13351.
[Haghani 2008] Haghani, K.; Salmanian, A.H.; Ranjbar, B.; Zakikhan-Alang, K.; Khajeh, K. Comparative studies of wild type Escherichia coli 5-enolpyruvylshikimate 3-phosphate synthase with three glyphosate-insensitive mutated forms: activity, stability and structural characterization (2008), Biochim. Biophys. Acta, 1784, 1167-1175.
[Liang 2008] Liang, A.; Sha, J.; Lu, W.; Chen, M.; Li, L.; Jin, D.; Yan, Y.; Wang, J.; Ping, S.; Zhang, W.; Wang, Y.; Lin, M. A single residue mutation of 5-enoylpyruvylshikimate 3-phosphate synthase in Pseudomonas stutzeri enhances resistance to the herbicide glyphosate (2008), Biotechnol. Lett., 30, 1397-1401.
[Healy-Fried 2007] Healy-Fried, M.L.; Funke, T.; Priestman, M.A.; Han, H.; Schoenbrunn, E. Structural basis of glyphosate tolerance resulting from mutations of Pro101 in Escherichia coli 5-enolpyruvylshikimate 3-phosphate synthase (2007), J. Biol. Chem., 282, 32949-32955.
[Vande Berg 2008] Vande Berg, B.J.; Hammer, P.E.; Chun, B.L.; Schouten, L.C.; Carr, B.; Guo, R.; Peters, C.; Hinson, T.K.; Beilinson, V.; Shekita, A.; Deter, R.; Chen, Z.; Samoylov, V.; Bryant, C.T.; Stauffer, M.E.; Eberle, T.; Moellenbeck, D.J.; Carozzi, N.B.; Koziel, M.G.; Duck, N.B. Characterization and plant expression of a glyphosate-tolerant enolpyruvylshikimate phosphate synthase (2008), Pest Manag. Sci., 64, 340-345.
[Berti 2009] Berti, P.J.; Chindemi, P. Catalytic residues and an electrostatic sandwich that promote enolpyruvyl shikimate 3-phosphate synthase (AroA) catalysis (2009), Biochemistry, 48, 3699-3707.
[Funke 2009] Funke, T.; Yang, Y.; Han, H.; Healy-Fried, M.; Olesen, S.; Becker, A.; Schoenbrunn, E. Structural basis of glyphosate resistance resulting from the double mutation Thr97 Ile and Pro101 Ser in 5-enolpyruvylshikimate-3-phosphate synthase from Escherichia coli (2009), J. Biol. Chem., 284, 9854-9860.
[Li 2009] Li, L.; Lu, W.; Han, Y.; Ping, S.; Zhang, W.; Chen, M.; Zhao, Z.; Yan, Y.; Jiang, Y.; Lin, M. A novel RPMXR motif among class II 5-enolpyruvylshikimate-3-phosphate synthases is required for enzymatic activity and glyphosate resistance (2009), J. Biotechnol., 144, 330-336.
[Tian 2011] Tian, Y.S.; Xu, J.; Xiong, A.S.; Zhao, W.; Fu, X.Y.; Peng, R.H.; Yao, Q.H. Improvement of glyphosate resistance through concurrent mutations in three amino acids of the Ochrobactrum 5-enopyruvylshikimate-3-phosphate synthase (2011), Appl. Environ. Microbiol., 77, 8409-8414.
[Tian 2012a] Tian, Y.S.; Xu, J.; Xiong, A.S.; Zhao, W.; Gao, F.; Fu, X.Y.; Peng, R.H.; Yao, Q.H. Functional characterization of Class II 5-enopyruvylshikimate-3-phosphate synthase from Halothermothrix orenii H168 in Escherichia coli and transgenic Arabidopsis (2012), Appl. Microbiol. Biotechnol., 93, 241-250.
[Zhou 2012] Zhou, C.; Tian, Y.; Xu, Z.; Zhao, W.; Chen, C.; Bao, W.; Bian, L.; Cai, R.; Wu, A. Identification of a new gene encoding 5-enolpyruvylshikimate-3-phosphate synthase using genomic library construction strategy (2012), Mol. Biol. Rep., 39, 10939-47.
[Peng 2012] Peng, R.H.; Tian, Y.S.; Xiong, A.S.; Zhao, W.; Fu, X.Y.; Han, H.J.; Chen, C.; Jin, X.F.; Yao, Q.H. A novel 5-enolpyruvylshikimate-3-phosphate synthase from Rahnella aquatilis with significantly reduced glyphosate sensitivity (2012), PLoS ONE, 7, e39579.
[Tian 2012b] Tian, Y.; Xu, J.; Han, J.; Zhao, W.; Fu, X.; Peng, R.; Yao, Q. Complementary screening, identification and application of a novel class II 5-enopyruvylshikimate-3-phosphate synthase from Bacillus cereus (2012), World J. Microbiol. Biotechnol., 29, 549-557.
[Zhang 2014] Zhang, Y.; Yi, L.; Lin, Y.; Zhang, L.; Shao, Z.; Liu, Z. Characterization and site-directed mutagenesis of a novel class II 5-enopyruvylshikimate-3-phosphate (EPSP) synthase from the deep-sea bacterium Alcanivorax sp. L27 (2014), Enzyme Microb. Technol., 63, 64-70.
[Yi 2015] Yi, S.; Wu, G.; Lin, Y.; Hu, N.; Liu, Z. Characterization of a new type of glyphosate-tolerant 5-enolpyruvyl shikimate-3-phosphate synthase from Isoptericola variabilis (2015), J. Mol. Catal. B, 111, 1-8.
[Forlani 2015] Forlani, G.; Bertazzini, M.; Barillaro, D.; Rippka, R. Divergent properties and phylogeny of cyanobacterial 5-enol-pyruvyl-shikimate-3-phosphate synthases: evidence for horizontal gene transfer in the Nostocales (2015), New Phytol., 205, 160-171.
[Tian 2013] Tian, Y.S.; Xu, J.; Peng, R.H.; Xiong, A.S.; Xu, H.; Zhao, W.; Fu, X.Y.; Han, H.J.; Yao, Q.H. Mutation by DNA shuffling of 5-enolpyruvylshikimate-3-phosphate synthase from Malus domestica for improved glyphosate resistance (2013), Plant Biotechnol. J., 11, 829-838.
[Yi 2016] Yi, S.Y.; Cui, Y.; Zhao, Y.; Liu, Z.D.; Lin, Y.J.; Zhou, F. A novel naturally occurring class I 5-enolpyruvylshikimate-3-phosphate synthase from Janibacter sp. confers high glyphosate tolerance to rice (2016), Sci. Rep., 6, 19104.
[Liu 2018a] Liu, F.; Cao, Y. Expression of the 5-enoylpyruvylshikimate-3-phosphate synthase domain from the Acremonium sp. aroM complex enhances resistance to glyphosate (2018), Biotechnol. Lett., 40, 855-864 .
[Yu 2019] Yu, J.; Zhang, Y.; Ning, S.; Ye, Q.; Tan, H.; Chen, R.; Bu, Q.; Zhang, R.; Gong, P.; Ma, X.; Zhang, L.; Wei, D. Molecular cloning and metabolomic characterization of the 5-enolpyruvylshikimate-3-phosphate synthase gene from Baphicacanthus cusia (2019), BMC Plant Biol., 19, 485 .
[Wang 2019] Wang, L.; Peng, R.; Tian, Y.; Gao, J.; Wang, B.; Yao, Q. A thermostable 5-enolpyruvylshikimate-3-phosphate synthase from Thermotoga maritima enhances glyphosate tolerance in Escherichia coli and transgenic Arabidopsis (2019), Extremophiles, 23, 659-667 .